Pathway: Secondary metabolite biosynthesis
Organism: Phlebiopsis gigantea (strain 11061_1 CR5-6) (White-rot fungus) (Peniophora gigantea)

Class: Secondary metabolite biosynthesis

Member: Methyltransferase/ribosomally synthesized type II borosin cyclic peptide precursor pgiMA1, gene pgiMA1, UniProt A0A0C3RR82, EC 2.1.1.-
  Function: Fusion protein of the methyltransferase pgiM1 and 12 type II borosin core peptides; part of the gene cluster that mediates the biosynthesis of a type II borosin, a highly methylated cyclic peptide with potent biological activities (PubMed:31117659). Type II borosins derive from the C-terminus of the fusion protein, and it is the same protein that methylates its own C-terminus using S-adenosyl methionine (SAM) (PubMed:31117659). The C-terminus is subsequently cleaved off and macrocyclized by a prolyloligopeptidase to give the final product (By similarity).
  Evidence for the pathway: curator inference (PMID:31117659)
